Pathway figure: TREMs signaling pathway during the course of immune-inflammatory response
Paper: Pathogenesis of infection in surgical patients. Ping Cui, et al. Curr Opin Crit Care. 2015 Aug;21(4):343-350. PMC4501695, FIGURE 3

Caption: The TREMs signaling pathway during the course of immune-inflammatory response. TREMs associated with the DNAX activation protein-12 (DAP-12) chain subunit can activate phosphatidylinositol 3-kinase (PI3K), the phosphorylation of phospholipase (PL) Cγ and extracellular signal-related kinase (ERK)1/2 [–]. TREM-1 can act as an amplifier of the systemic inflammatory response syndrome associated with infection [–]. TREM-2 can act as a negative regulator inhibiting TLR-mediated inflammatory response, and enhance the host's ability to eradicate damaged cells and invading pathogens [–]. TREMs, triggering receptor expressed on myeloid cells.
